Myl2 (MGI:MGI:97272)
Organism: Mus musculus
Type: Gene Ontology causal activity model

Annotated activities:
- Myl2 has calcium ion binding [sequence orthology: PMID 11102452]
- Myl2 acts causally upstream of or within cardiac muscle contraction [genetic interaction: PMID 15308581]
- Myl2 acts causally upstream of or within muscle cell development [genetic interaction: PMID 15308581]
- Myl2 acts causally upstream of or within heart development [mutant phenotype: PMID 9422794]
- Myl2 acts causally upstream of or within heart contraction [direct assay: PMID 8777429]
- Myl2 acts causally upstream of or within cardiac myofibril assembly [mutant phenotype: PMID 9422794]
- Myl2 acts causally upstream of or within heart morphogenesis [genetic interaction: PMID 15308581]
- Myl2 acts causally upstream of or within post-embryonic development [genetic interaction: PMID 15308581]
- Myl2 acts causally upstream of or within muscle cell fate specification [mutant phenotype: PMID 1379240]
Other statements:
- Myl2 (located in myofibril (part of ventricle cardiac muscle)) [direct assay: PMID 11356630]